OptFlux repository model iOG654: superpathway of branched chain amino acid biosynthesis
Organism: Natronomonas pharaonis
1 reaction.
The model file names no subsystems; reactions are grouped by the subsystem or pathway that their identifiers have in BiGG, VMH, KEGG or MetaCyc, so a group may be only a fragment of its pathway.

1. 1.1.1.86 (R04439)
   (R)-2,3-Dihydroxy-3-methylbutanoate + NADP+ <=> (S)-2-Acetolactate + NADPH + H+  (intracellular)